Reaction: H2O + O2 + N1-Acetylspermidine <-> H2O2 + Putrescine + 3-Acetamidopropanal (SABIO-RK)

Mammalia: N1-acetylpolyamine oxidase (EC 1.5.3.13). Source: Mathematical modeling of polyamine metabolism in mammals (PMID 16709566).
  - O2 + N1-Acetylspermidine + H2O => 3-Acetamidopropanal + Putrescine + H2O2; inhibited by Spermine, Spermidine, N1-Acetylspermine; concentration(N1-Acetylspermine) 1e-08 M, Km(Spermidine) 5e-05 M, Vmax 1.725e-07 M s^-1, Km(N1-Acetylspermidine) 1.4e-05 M, concentration(Spermine) 1e-08 M, concentration(N1-Acetylspermidine) 1e-08 M, Km(N1-Acetylspermine) 6e-07 M, concentration(Spermidine) 1e-08 M, volume 1 l, Km(Spermine) 1.5e-05 M
Mus musculus: N1-acetylpolyamine oxidase (EC 1.5.3.13), Paox (Q8C0L6). Source: Cloning, sequencing, and heterologous expression of the murine peroxisomal flavoprotein, N1-acetylated polyamine oxidase (PMID 12660232).
  - O2 + H2O + N1-Acetylspermidine => 3-Acetamidopropanal + H2O2 + Putrescine; cofactor FAD; rate law Ping Pong; recombinant; pH 7.6, 30 °C; kcat 4.85 ± 0.03 s^-1, kcat/Km(N1-Acetylspermidine) 1.32e+05 ± 3000 M^-1 s^-1, concentration(unknown compound) 8e-05 to 0.00016 mg/ml, Km(N1-Acetylspermidine) 3.68e-05 ± 1.1e-06 M, concentration(O2) 0.000237 M
  - O2 + N1-Acetylspermidine + H2O => 3-Acetamidopropanal + H2O2 + Putrescine; cofactor FAD; rate law Ping Pong; recombinant; pH 7.6, 30 °C; kcat 13 ± 1 s^-1, concentration(unknown compound) 8e-05 to 0.00016 mg/ml, Km(N1-Acetylspermidine) 8.3e-05 ± 8e-06 M, kcat/Km(O2) 4.3e+04 ± 4000 M^-1 s^-1, concentration(N1-Acetylspermidine) 0 to 0.0037 M, concentration(O2) 0.000301 ± 3e-05 M, concentration(O2) 0 to 0.0012 M